MNXR199223: ATP:[protein]-L-serine O-phosphotransferase

Reaction: [Protein]-O-phospho-L-serine + ADP = H(+) + ATP + [Protein]-L-serine
Mass and charge balanced.
EC numbers: 2.7.11.35 (CRIK-subfamily protein kinase)

The same reaction in each source database:
- KEGG R13188 (ATP:[protein]-L-serine O-phosphotransferase): ATP + [Protein]-L-serine <=> ADP + [Protein]-O-phospho-L-serine
